Relations of Homo sapiens PTPN22 in HumanCyc, through Pathway Commons
Pathway Commons derived these pairs by rule from the database's reactions. Any PMIDs belong to those reactions, and may not test the pair.

PTPN22 catalyses a step that precedes the step catalysed by SELENOO [PMID 30270044]; TPST1 [PMID 9501187]; TPST2.